A KEGG ortholog group

This ortholog is ubiquitin carboxyl-terminal hydrolase 28.
KEGG ortholog K21122
Symbol: USP28
EC: 3.4.19.12

Genes in model organisms
* Homo sapiens (human): USP28
* Mus musculus (house mouse): Usp28
* Rattus norvegicus (rat): Usp28
